EIF5A: pathway-derived functional interactions
Reactome functional interaction network. Organism: Homo sapiens.

- EIF5A is acted on by [catalysis] DHPS, DOHH.
- EIF5A is acted on by [expression control] CTCF, EGR1, MYC, NRF1.